L-arginine degradation via AST pathway in Marinobacter nauticus (strain ATCC 700491 / DSM 11845 / VT8) (Marinobacter aquaeolei)

Class: Amino-acid degradation

Sub-pathway: L-glutamate and succinate from L-arginine
Step 2 of 5: N-succinylarginine dihydrolase, gene astB (Maqu_3315), UniProt A1U5W7, EC 3.5.3.23
  N(2)-succinyl-L-arginine + 2 H2O + 2 H(+) = N(2)-succinyl-L-ornithine + 2 NH4(+) + CO2 [RHEA:19533]
  Evidence for the pathway: by sequence model
Step 4 of 5: N-succinylglutamate 5-semialdehyde dehydrogenase, gene astD (Maqu_3316), UniProt A1U5W8, EC 1.2.1.71
  N-succinyl-L-glutamate 5-semialdehyde + NAD(+) + H2O = N-succinyl-L-glutamate + NADH + 2 H(+) [RHEA:10812]
  Evidence for the pathway: by sequence model
